NELL2 (Homo sapiens): relations recorded in Comparative Toxicogenomics Database
This database curates links between chemicals and genes. Its gene-to-gene pairs are inferred by rule, often only because both genes are linked to the same chemical, so the cited papers may not show a direct effect.

NELL2 has its expression controlled by NOG [PMID 27188386].
NELL2 is affected by 17beta-estradiol [PMID 20660070]; 2-palmitoylglycerol [PMID 37199045]; 4,4'-sulfonyldiphenol [PMID 31601247]; 5-aza-2'-deoxycytidine [PMID 23300844]; Copper [PMID 20971185]; Diallyl sulfide [PMID 36758788]; N-methyl-4-phenylpyridinium [PMID 24810058]; Resveratrol [PMID 19167446]; aflatoxin B1 [PMID 30157460]; all-trans-retinoic acid [PMID 21934132, 23724009]; belinostat [PMID 26272509, 27188386]; benzo[a]pyrene [PMID 27901495]; benzo[e]pyrene [PMID 30157460]; bis(2-ethylhexyl) phthalate [PMID 31163220]; butanal [PMID 26079696]; calcitriol [PMID 16002434]; cisplatin [PMID 23300844]; coumestrol [PMID 19167446]; cytarabine [PMID 21198554]; dorsomorphin [PMID 27188386]; doxorubicin [PMID 29803840]; entinostat [PMID 26272509, 27188386]; genistein [PMID 15257099]; methapyrilene [PMID 30157460]; methylarsonous acid [PMID 22108045].
NELL2 is affected by nickel atom [PMID 25583101]; p-chloromercuribenzoic acid [PMID 26272509, 27188386]; panobinostat [PMID 26272509, 27188386]; paracetamol [PMID 26690555, 29067470, 33387578]; perfluorohexanesulfonic acid [PMID 25812627]; perfluorononanoic acid [PMID 25812627]; perfluorooctanoic acid [PMID 25812627]; phenylmercury acetate [PMID 27188386]; progesterone [PMID 20660070]; sodium arsenite [PMID 28589171, 34032870]; temozolomide [PMID 31758290]; trichostatin A [PMID 24935251, 26272509, 27188386]; triclosan [PMID 30510588]; valproic acid [PMID 17963808, 19101580, 23179753, 25979313, 26272509, 27188386 and 1 more]; vorinostat [PMID 26272509, 27188386].